Caption: The NS-antigen-independent pathway for the generation of primer eTh and its role in the "autocatalytic" activation of iTh (see List of abbreviations).
Paper: HOW DOES THE IMMUNE RESPONSE GET STARTED?. Melvin Cohn. Cell Immunol. ;254(2):91-93. PMC2637764, F1
Pathway figure: The NS-antigen-independent pathway for the generation of primer eTh and its role in the "autocatalytic" activation of iTh (see List of abbreviations)
